dlx1a (ZFIN:ZDB-GENE-990415-48)
GO-CAM causal activity model. Organism: Danio rerio.

Annotated activities:
- dlx1a acts causally upstream of or within embryonic viscerocranium morphogenesis [genetic interaction: PMID 20573696]
- dlx1a acts causally upstream of or within cartilage development [genetic interaction: PMID 18158147]